# intracellular (part 4 of 4)
Organism: Homo sapiens
Source: ComPPI, locational category of intercellular communication

Members (14629):
SHB, SHC1, SHC2, SHC3, SHC4, SHCBP1, SHCBP1L, SHD, SHE, SHFL, SHISA2, SHISA3, SHISA5, SHISA6, SHISAL1, SHKBP1, SHLD1, SHLD2, SHLD3, SHMT1, SHMT2, SHOC2, SHOX, SHOX2, SHPK, SHPRH, SHQ1, SHROOM1, SHROOM2, SHROOM3, SHTN1, SI, SIAE, SIAH1, SIAH2, SIAH3, SIDT2, SIGIRR, SIGLEC10, SIGMAR1, SIK1, SIK2, SIK3, SIKE1, SIM1, SIM2, SIMC1, SIN3A, SIN3B, SINHCAF
SIPA1, SIPA1L1, SIPA1L2, SIPA1L3, SIRPA, SIRT1, SIRT2, SIRT3, SIRT4, SIRT5, SIRT6, SIRT7, SIVA1, SIX1, SIX2, SIX3, SIX4, SIX5, SIX6, SIX6OS1, SKA1, SKA2, SKA3, SKAP1, SKAP2, SKI, SKIC2, SKIC3, SKIC8, SKIDA1, SKIL, SKOR1, SKP1, SKP2, SLA, SLA2, SLAIN1, SLAIN2, SLAMF7, SLAMF8, SLBP, SLC10A3, SLC10A7, SLC11A2, SLC12A1, SLC12A2, SLC12A6, SLC12A8, SLC14A1, SLC14A2
SLC15A1, SLC15A3, SLC15A4, SLC16A1, SLC16A10, SLC16A12, SLC16A3, SLC16A4, SLC16A6, SLC16A7, SLC16A8, SLC16A9, SLC17A5, SLC17A9, SLC18A1, SLC18A2, SLC18B1, SLC19A2, SLC19A3, SLC1A3, SLC1A4, SLC1A6, SLC20A1, SLC20A2, SLC22A17, SLC22A23, SLC22A3, SLC22A4, SLC22A5, SLC23A1, SLC23A2, SLC23A3, SLC24A1, SLC25A1, SLC25A10, SLC25A11, SLC25A12, SLC25A13, SLC25A14, SLC25A15, SLC25A16, SLC25A17, SLC25A18, SLC25A19, SLC25A2, SLC25A20, SLC25A21, SLC25A22, SLC25A23, SLC25A24
SLC25A25, SLC25A26, SLC25A27, SLC25A28, SLC25A29, SLC25A3, SLC25A30, SLC25A31, SLC25A32, SLC25A33, SLC25A34, SLC25A35, SLC25A36, SLC25A37, SLC25A38, SLC25A39, SLC25A4, SLC25A40, SLC25A41, SLC25A42, SLC25A43, SLC25A44, SLC25A46, SLC25A47, SLC25A48, SLC25A5, SLC25A51, SLC25A52, SLC25A53, SLC25A6, SLC26A1, SLC26A11, SLC26A2, SLC26A6, SLC26A9, SLC27A1, SLC27A2, SLC27A3, SLC27A4, SLC27A5, SLC27A6, SLC29A2, SLC29A3, SLC2A1, SLC2A11, SLC2A13, SLC2A14, SLC2A2, SLC2A4, SLC2A4RG
SLC2A8, SLC30A1, SLC30A10, SLC30A2, SLC30A3, SLC30A4, SLC30A5, SLC30A6, SLC30A7, SLC30A8, SLC30A9, SLC31A2, SLC32A1, SLC33A1, SLC34A1, SLC34A2, SLC34A3, SLC35A2, SLC35A4, SLC35B1, SLC35B2, SLC35C2, SLC35D1, SLC35D3, SLC35E1, SLC35E2A, SLC35E3, SLC35E4, SLC35F1, SLC35F2, SLC35F6, SLC35G2, SLC36A1, SLC36A3, SLC37A3, SLC38A2, SLC38A3, SLC38A5, SLC38A6, SLC38A7, SLC38A9, SLC39A1, SLC39A10, SLC39A11, SLC39A13, SLC39A14, SLC39A3, SLC39A4, SLC39A5, SLC39A7
SLC39A8, SLC3A1, SLC3A2, SLC40A1, SLC41A1, SLC43A1, SLC43A3, SLC44A1, SLC44A2, SLC44A5, SLC46A1, SLC46A3, SLC47A1, SLC48A1, SLC49A4, SLC4A1, SLC4A1AP, SLC4A2, SLC4A3, SLC4A7, SLC50A1, SLC51A, SLC51B, SLC52A1, SLC52A2, SLC5A1, SLC5A11, SLC5A3, SLC5A5, SLC5A7, SLC66A1, SLC66A2, SLC67A1, SLC6A12, SLC6A13, SLC6A15, SLC6A17, SLC6A2, SLC6A3, SLC6A4, SLC6A6, SLC6A9, SLC7A11, SLC7A5, SLC7A6, SLC7A6OS, SLC8A1, SLC8A3, SLC8B1, SLC9A1
SLC9A3, SLC9A4, SLC9A5, SLC9A6, SLC9A7, SLC9A8, SLC9B2, SLC9C1, SLF1, SLF2, SLFN11, SLFN12, SLFN5, SLFNL1, SLIRP, SLIRP-OT1, SLIT2, SLIT3, SLITRK3, SLITRK4, SLITRK5, SLK, SLMAP, SLN, SLTM, SLU7, SLX1B, SLX4, SLX4IP, SLX9, SMAD1, SMAD2, SMAD3, SMAD4, SMAD5, SMAD6, SMAD7, SMAD9, SMAGP, SMAP, SMAP1, SMAP2, SMARCA1, SMARCA2, SMARCA4, SMARCA5, SMARCAD1, SMARCAL1, SMARCB1, SMARCC1
SMARCC2, SMARCD1, SMARCD2, SMARCD3, SMARCE1, SMC1A, SMC1B, SMC2, SMC3, SMC4, SMC5, SMC6, SMCHD1, SMCP, SMCR8, SMDT1, SMG1, SMG5, SMG6, SMG7, SMG8, SMG9, SMIM12, SMIM13, SMIM17, SMIM20, SMIM3, SMIM5, SMIM8, SMN1, SMNDC1, SMO, SMOX, SMPD1, SMPD2, SMPD4, SMPDL3A, SMPDL3B, SMPX, SMS, SMTN, SMTNL2, SMU1, SMUG1, SMURF1, SMURF2, SMYD1, SMYD2, SMYD3, SMYD4
SMYD5, SNAI1, SNAI2, SNAI3, SNAP23, SNAP25, SNAP29, SNAP47, SNAP91, SNAPC1, SNAPC2, SNAPC3, SNAPC4, SNAPC5, SNAPIN, SNCA, SNCAIP, SNCB, SNCG, SND1, SNED1, SNF8, SNHG28, SNIP1, SNN, SNORC, SNPH, SNRK, SNRNP200, SNRNP25, SNRNP27, SNRNP35, SNRNP40, SNRNP48, SNRNP70, SNRPA, SNRPA1, SNRPB, SNRPB2, SNRPC, SNRPD1, SNRPD2, SNRPD3, SNRPE, SNRPF, SNRPG, SNRPGP15, SNRPN, SNTA1, SNTB1
SNTB2, SNTG1, SNTG2, SNU13, SNUPN, SNURF, SNW1, SNX1, SNX10, SNX11, SNX12, SNX13, SNX14, SNX15, SNX16, SNX17, SNX18, SNX19, SNX2, SNX20, SNX21, SNX22, SNX24, SNX25, SNX27, SNX29, SNX3, SNX30, SNX31, SNX32, SNX33, SNX4, SNX5, SNX6, SNX7, SNX8, SNX9, SOAT1, SOBP, SOCS1, SOCS2, SOCS3, SOCS4, SOCS5, SOCS6, SOCS7, SOD1, SOD2, SOD3, SOHLH1
SOHLH2, SON, SORBS1, SORBS2, SORBS3, SORCS1, SORCS2, SORCS3, SORD, SORL1, SORT1, SOS1, SOS2, SOWAHA, SOWAHC, SOX1, SOX10, SOX11, SOX12, SOX13, SOX14, SOX15, SOX17, SOX18, SOX2, SOX21, SOX3, SOX30, SOX4, SOX5, SOX6, SOX7, SOX8, SOX9, SP1, SP100, SP110, SP140, SP140L, SP2, SP3, SP4, SP5, SP6, SP7, SP8, SPA17, SPACA9, SPAG1, SPAG16
SPAG17, SPAG4, SPAG5, SPAG6, SPAG7, SPAG8, SPAG9, SPANXA1, SPANXB1, SPANXC, SPANXD, SPANXN2, SPANXN3, SPANXN4, SPARC, SPART, SPAST, SPATA1, SPATA12, SPATA13, SPATA17, SPATA18, SPATA2, SPATA20, SPATA21, SPATA22, SPATA24, SPATA2L, SPATA3, SPATA31A3, SPATA31A7, SPATA31G1, SPATA31H1, SPATA32, SPATA33, SPATA4, SPATA46, SPATA6, SPATA6L, SPATA7, SPATA8, SPATC1, SPATC1L, SPATS1, SPATS2, SPATS2L, SPC24, SPC25, SPCS1, SPCS2
SPDEF, SPDL1, SPDYA, SPDYC, SPDYE2, SPDYE4, SPECC1, SPECC1L, SPEF1, SPEF2, SPEG, SPEM1, SPEN, SPG11, SPG21, SPG7, SPHK1, SPHK2, SPHKAP, SPI1, SPIB, SPIC, SPICE1, SPIDR, SPIN1, SPIN2A, SPIN2B, SPIN3, SPIN4, SPINDOC, SPINK4, SPINK5, SPINT1, SPINT2, SPIRE1, SPIRE2, SPMAP2, SPMIP10, SPMIP4, SPMIP5, SPMIP6, SPMIP9, SPNS1, SPNS3, SPOCD1, SPOCK1, SPOCK3, SPON1, SPON2, SPOP
SPOPL, SPOUT1, SPPL2A, SPPL2B, SPPL2C, SPPL3, SPR, SPRED1, SPRED2, SPRN, SPRR1A, SPRR1B, SPRR2A, SPRR2D, SPRR2E, SPRR2G, SPRR3, SPRR4, SPRTN, SPRY1, SPRY2, SPRY3, SPRY4, SPRYD3, SPRYD4, SPRYD7, SPSB1, SPSB2, SPSB3, SPSB4, SPTA1, SPTAN1, SPTB, SPTBN1, SPTBN2, SPTBN4, SPTBN5, SPTLC2, SPTLC3, SPTSSB, SPTY2D1, SPZ1, SQOR, SQSTM1, SRA1, SRARP, SRBD1, SRC, SRCAP, SRCIN1
SRD5A3, SREBF1, SREBF2, SREK1, SREK1IP1, SRF, SRFBP1, SRGAP1, SRGAP2, SRGAP2C, SRGAP3, SRGN, SRI, SRM, SRMS, SRP14, SRP19, SRP54, SRP68, SRP72, SRP9, SRPK1, SRPK2, SRPK3, SRPRA, SRPRB, SRPX2, SRR, SRRD, SRRM1, SRRM2, SRRM4, SRRT, SRSF1, SRSF10, SRSF11, SRSF12, SRSF2, SRSF3, SRSF4, SRSF5, SRSF6, SRSF7, SRSF8, SRSF9, SRXN1, SRY, SS18, SS18L1, SS18L2
SSB, SSBP1, SSBP2, SSBP3, SSBP4, SSC4D, SSC5D, SSH1, SSH2, SSH3, SSNA1, SSPN, SSR3, SSR4, SSRP1, SSTR2, SSTR3, SSU72, SSUH2, SSX1, SSX2, SSX2IP, SSX3, SSX4, SSX5, SSX6P, SSX7, SSX9P, ST13, ST13P4, ST14, ST20-AS1, ST3GAL2, ST3GAL3, ST3GAL5, ST6GAL2, ST6GALNAC3, ST6GALNAC4, ST6GALNAC5, ST6GALNAC6, ST7, ST7L, ST8SIA2, ST8SIA5, STAB1, STAB2, STAC, STAC2, STAC3, STAG1
STAG2, STAG3, STAM, STAM2, STAMBP, STAMBPL1, STAP1, STAR, STARD10, STARD13, STARD3, STARD3NL, STARD4, STARD7, STARD8, STARD9, STAT1, STAT2, STAT3, STAT4, STAT5A, STAT5B, STAT6, STAU1, STAU2, STBD1, STC1, STC2, STEAP2, STEAP3, STEEP1, STH, STIL, STIM1, STIMATE, STING1, STIP1, STK10, STK11, STK11IP, STK16, STK17A, STK17B, STK24, STK25, STK26, STK3, STK31, STK32A, STK32B
STK32C, STK33, STK35, STK36, STK38, STK38L, STK39, STK4, STK40, STKLD1, STMN1, STMN2, STMN3, STMN4, STMP1, STN1, STOM, STOML1, STOML2, STOML3, STON1, STON2, STOX1, STOX2, STPG2, STPG3, STPG4, STRA6, STRA8, STRADA, STRADB, STRAP, STRBP, STRIP1, STRIP2, STRN, STRN3, STRN4, STT3A, STUB1, STX10, STX11, STX12, STX16, STX17, STX19, STX2, STX3, STX4, STX5
STX6, STX7, STX8, STXBP1, STXBP2, STXBP3, STXBP4, STXBP5, STXBP5L, STXBP6, STYK1, STYX, STYXL1, STYXL2, SUB1, SUCLA2, SUCLG1, SUCLG2, SUCO, SUDS3, SUFU, SUGCT, SUGP1, SUGP2, SUGT1, SULF1, SULF2, SULT1A1, SULT1A2, SULT1A3, SULT1A4, SULT1B1, SULT1C2, SULT1C3, SULT1C4, SULT1E1, SULT2A1, SULT2B1, SULT4A1, SUMF2, SUMO1, SUMO2, SUMO3, SUMO4, SUN1, SUN2, SUN5, SUOX, SUPT16H, SUPT20H
SUPT3H, SUPT4H1, SUPT5H, SUPT6H, SUPT7L, SUPV3L1, SURF1, SURF2, SURF4, SURF6, SUSD1, SUSD3, SUSD4, SUSD5, SUSD6, SUV39H1, SUV39H2, SUZ12, SV2A, SV2B, SV2C, SVBP, SVEP1, SVIL, SVIP, SWAP70, SWI5, SWSAP1, SWT1, SYAP1, SYBU, SYCE1, SYCE2, SYCE3, SYCP1, SYCP2, SYCP2L, SYCP3, SYDE1, SYDE2, SYF2, SYK, SYMPK, SYN1, SYN2, SYN3, SYNC, SYNCRIP, SYNDIG1, SYNE1
SYNE2, SYNE4, SYNGAP1, SYNGR1, SYNJ1, SYNJ2, SYNJ2BP, SYNM, SYNPO, SYNPO2, SYNRG, SYP, SYPL1, SYPL2, SYT1, SYT10, SYT11, SYT12, SYT13, SYT14, SYT15, SYT16, SYT17, SYT2, SYT3, SYT4, SYT5, SYT6, SYT7, SYT8, SYT9, SYTL1, SYTL2, SYTL3, SYTL4, SYTL5, SYVN1, SZRD1, SZT2, TAB1, TAB2, TAB3, TAC3, TACC1, TACC2, TACC3, TACO1, TACSTD2, TADA1, TADA2A
TADA2B, TADA3, TAF1, TAF10, TAF11, TAF12, TAF13, TAF15, TAF1A, TAF1B, TAF1C, TAF1D, TAF1L, TAF2, TAF3, TAF4, TAF4B, TAF5, TAF5L, TAF6, TAF6L, TAF7, TAF7L, TAF8, TAF9, TAF9B, TAFA2, TAFA5, TAFAZZIN, TAGAP, TAGLN, TAGLN2, TAGLN3, TAL1, TAL2, TALDO1, TAMALIN, TAMM41, TANC1, TANC2, TANGO2, TANGO6, TANK, TAOK1, TAOK2, TAOK3, TAP1, TAP2, TAPBP, TAPT1
TARBP1, TARBP2, TARDBP, TARS1, TARS2, TARS3, TASL, TASOR, TASOR2, TASP1, TAT, TATDN1, TATDN2, TATDN3, TAX1BP1, TAX1BP3, TBC1D1, TBC1D10A, TBC1D10B, TBC1D10C, TBC1D12, TBC1D13, TBC1D14, TBC1D15, TBC1D16, TBC1D17, TBC1D19, TBC1D2, TBC1D20, TBC1D21, TBC1D22A, TBC1D22B, TBC1D23, TBC1D24, TBC1D25, TBC1D26, TBC1D2B, TBC1D3, TBC1D30, TBC1D31, TBC1D32, TBC1D3B, TBC1D3C, TBC1D3F, TBC1D3G, TBC1D3H, TBC1D4, TBC1D5, TBC1D7, TBC1D8
TBC1D8B, TBC1D9, TBC1D9B, TBCA, TBCB, TBCC, TBCCD1, TBCD, TBCE, TBCEL, TBCK, TBK1, TBKBP1, TBL1X, TBL1XR1, TBL1Y, TBL2, TBL3, TBP, TBPL1, TBPL2, TBR1, TBRG1, TBRG4, TBX1, TBX10, TBX15, TBX18, TBX19, TBX2, TBX20, TBX21, TBX22, TBX3, TBX4, TBX5, TBX6, TBXA2R, TBXAS1, TBXT, TC2N, TCAF1, TCAF2, TCAP, TCEA1, TCEA2, TCEA3, TCEAL1, TCEAL2, TCEAL3
TCEAL4, TCEAL5, TCEAL6, TCEAL7, TCEAL8, TCEAL9, TCEANC, TCEANC2, TCERG1, TCERG1L, TCF12, TCF15, TCF19, TCF20, TCF21, TCF23, TCF24, TCF25, TCF3, TCF4, TCF7, TCF7L1, TCF7L2, TCFL5, TCHH, TCHHL1, TCHP, TCIM, TCIRG1, TCL1A, TCL1B, TCN2, TCOF1, TCP1, TCP10L, TCP11, TCP11L1, TCP11L2, TCTA, TCTE1, TCTN1, TCTN2, TCTN3, TDG, TDO2, TDP1, TDP2, TDRD1, TDRD12, TDRD3
TDRD5, TDRD6, TDRD7, TDRD9, TDRKH, TEAD1, TEAD2, TEAD3, TEAD4, TEC, TECPR1, TECPR2, TEDC1, TEDC2, TEF, TEFM, TEK, TEKT1, TEKT2, TEKT3, TEKT4, TEKT5, TEKTL1, TELO2, TEN1, TENM1, TENM2, TENM3, TENM4, TENT2, TENT4A, TENT4B, TENT5A, TENT5B, TENT5C, TENT5D, TEP1, TEPSIN, TERB2, TERF1, TERF2, TERF2IP, TERT, TES, TESC, TESK1, TESK2, TESMIN, TESPA1, TET1
TET2, TET3, TEX10, TEX101, TEX11, TEX12, TEX13A, TEX13B, TEX14, TEX15, TEX2, TEX261, TEX264, TEX29, TEX35, TEX36, TEX44, TEX47, TEX9, TF, TFAM, TFAP2A, TFAP2B, TFAP2C, TFAP2D, TFAP4, TFB1M, TFB2M, TFCP2, TFCP2L1, TFDP1, TFDP2, TFDP3, TFE3, TFEB, TFEC, TFF3, TFG, TFIP11, TFPI, TFPT, TFRC, TGDS, TGFA, TGFB1, TGFB1I1, TGFB2, TGFB3, TGFBR1, TGFBRAP1
TGIF1, TGIF2, TGIF2LX, TGIF2LY, TGM1, TGM2, TGM3, TGM4, TGM5, TGM7, TGOLN2, TGS1, TH, THADA, THAP1, THAP10, THAP11, THAP12, THAP2, THAP3, THAP4, THAP5, THAP6, THAP7, THAP8, THAP9, THBD, THBS1, THBS2, THBS3, THBS4, THEM4, THEM5, THEM6, THEMIS, THEMIS2, THG1L, THNSL1, THNSL2, THOC1, THOC2, THOC3, THOC5, THOC6, THOC7, THOP1, THRA, THRAP3, THRB, THRSP
THSD4, THSD7B, THTPA, THUMPD1, THUMPD2, THUMPD3, THY1, THYN1, TIA1, TIAL1, TIAM1, TIAM2, TICAM1, TICAM2, TICRR, TIFA, TIGAR, TIGD1, TIGD2, TIGD3, TIGD4, TIGD5, TIGD6, TIGD7, TIMELESS, TIMM10, TIMM10B, TIMM13, TIMM17A, TIMM17B, TIMM21, TIMM22, TIMM23, TIMM23B, TIMM29, TIMM44, TIMM50, TIMM8A, TIMM8B, TIMM9, TIMMDC1, TINAG, TINAGL1, TINF2, TIPARP, TIPIN, TIPRL, TIRAP, TJAP1, TJP1
TJP2, TJP3, TK1, TK2, TKFC, TKT, TKTL1, TKTL2, TLCD2, TLCD4, TLDC2, TLE1, TLE2, TLE3, TLE4, TLE5, TLE6, TLK1, TLK2, TLL1, TLL2, TLN1, TLN2, TLNRD1, TLR2, TLR3, TLR4, TLR5, TLR6, TLR7, TLR9, TLX1, TLX2, TLX3, TM2D1, TM2D2, TM2D3, TM4SF19, TM4SF4, TM6SF1, TM7SF2, TM7SF3, TM9SF3, TM9SF4, TMA16, TMA7, TMBIM1, TMBIM6, TMC5, TMC6
TMC7, TMC8, TMCC1, TMCC2, TMCC3, TMCO3, TMCO5A, TMCO6, TMED10, TMED2, TMED7, TMED8, TMEM100, TMEM101, TMEM102, TMEM104, TMEM106B, TMEM107, TMEM108, TMEM109, TMEM11, TMEM115, TMEM120B, TMEM121, TMEM121B, TMEM123, TMEM126A, TMEM126B, TMEM127, TMEM129, TMEM131, TMEM131L, TMEM132A, TMEM132C, TMEM132E-DT, TMEM134, TMEM135, TMEM138, TMEM141, TMEM143, TMEM144, TMEM147, TMEM14A, TMEM150A, TMEM154, TMEM160, TMEM161A, TMEM164, TMEM165, TMEM167A
TMEM167B, TMEM169, TMEM17, TMEM175, TMEM176A, TMEM176B, TMEM177, TMEM179B, TMEM181, TMEM182, TMEM183A, TMEM184A, TMEM184B, TMEM184C, TMEM186, TMEM187, TMEM192, TMEM201, TMEM205, TMEM209, TMEM212, TMEM214, TMEM218, TMEM222, TMEM223, TMEM230, TMEM231, TMEM234, TMEM241, TMEM245, TMEM248, TMEM25, TMEM254, TMEM255B, TMEM256, TMEM258, TMEM259, TMEM260, TMEM263, TMEM266, TMEM267, TMEM268, TMEM270, TMEM276, TMEM30A, TMEM31, TMEM33, TMEM35A, TMEM35B, TMEM37
TMEM38A, TMEM39A, TMEM39B, TMEM40, TMEM41A, TMEM41B, TMEM44, TMEM45A, TMEM47, TMEM50A, TMEM50B, TMEM51, TMEM54, TMEM59, TMEM59L, TMEM62, TMEM63A, TMEM63B, TMEM63C, TMEM65, TMEM67, TMEM68, TMEM69, TMEM70, TMEM74, TMEM74B, TMEM79, TMEM86A, TMEM86B, TMEM87B, TMEM88, TMEM8B, TMEM9, TMEM91, TMEM92, TMEM94, TMEM95, TMEM97, TMEM98, TMEM9B, TMF1, TMIGD1, TMIGD2, TMLHE, TMOD1, TMOD2, TMOD3, TMOD4, TMPO, TMPPE
TMPRSS11A, TMPRSS2, TMPRSS3, TMPRSS4, TMPRSS5, TMSB10, TMSB4X, TMSB4Y, TMT1A, TMT1B, TMTC1, TMTC2, TMTC3, TMTC4, TMUB1, TMUB2, TMX1, TMX2, TMX4, TNFAIP1, TNFAIP2, TNFAIP3, TNFAIP8, TNFAIP8L1, TNFAIP8L2, TNFAIP8L3, TNFRSF10A, TNFRSF10B, TNFRSF10C, TNFRSF10D, TNFRSF11A, TNFRSF12A, TNFRSF13B, TNFRSF13C, TNFRSF14, TNFRSF19, TNFRSF1A, TNFRSF25, TNFRSF6B, TNFRSF8, TNFRSF9, TNFSF10, TNFSF11, TNFSF12, TNFSF13, TNFSF13B, TNFSF15, TNFSF4, TNIK, TNIP1
TNIP2, TNIP3, TNK1, TNK2, TNKS, TNKS1BP1, TNKS2, TNNC1, TNNC2, TNNI1, TNNI2, TNNI3, TNNI3K, TNNT1, TNNT2, TNNT3, TNP1, TNP2, TNPO1, TNPO2, TNPO3, TNRC18, TNRC6A, TNRC6B, TNRC6C, TNS1, TNS2, TNS3, TNS4, TNXA, TNXB, TOB1, TOB2, TOE1, TOGARAM1, TOLLIP, TOM1, TOM1L1, TOM1L2, TOMM20, TOMM20L, TOMM22, TOMM34, TOMM40, TOMM40L, TOMM5, TOMM6, TOMM7, TOMM70, TOMT
TONSL, TOP1, TOP1MT, TOP2A, TOP2B, TOP3A, TOP3B, TOPAZ1, TOPBP1, TOPORS, TOR1A, TOR1AIP1, TOR1AIP2, TOR1B, TOR2A, TOR3A, TOR4A, TOX, TOX2, TOX3, TOX4, TP53, TP53AIP1, TP53BP1, TP53BP2, TP53I13, TP53I3, TP53INP1, TP53INP2, TP53RK, TP53TG5, TP63, TP73, TPBG, TPCN1, TPCN2, TPD52, TPD52L1, TPD52L2, TPD52L3, TPGS1, TPGS2, TPH1, TPH2, TPI1, TPK1, TPM1, TPM2, TPM3, TPM4
TPMT, TPP1, TPP2, TPPP, TPPP3, TPR, TPRA1, TPRG1, TPRG1L, TPRKB, TPRN, TPSAB1, TPSB2, TPT1, TPTE, TPTE2, TPX2, TRA2A, TRA2B, TRABD, TRADD, TRAF1, TRAF2, TRAF3, TRAF3IP1, TRAF3IP2, TRAF3IP3, TRAF4, TRAF5, TRAF6, TRAF7, TRAFD1, TRAIP, TRAK1, TRAK2, TRAM1L1, TRAM2, TRANK1, TRAP1, TRAPPC1, TRAPPC10, TRAPPC11, TRAPPC12, TRAPPC13, TRAPPC14, TRAPPC2, TRAPPC2B, TRAPPC2L, TRAPPC3, TRAPPC3L
TRAPPC4, TRAPPC5, TRAPPC6A, TRAPPC8, TRAPPC9, TRARG1, TRDMT1, TRDN, TREH, TRERF1, TREX1, TREX2, TRH, TRHDE, TRIAP1, TRIB1, TRIB2, TRIB3, TRIM10, TRIM11, TRIM13, TRIM14, TRIM15, TRIM16, TRIM16L, TRIM17, TRIM2, TRIM21, TRIM22, TRIM23, TRIM24, TRIM25, TRIM26, TRIM27, TRIM28, TRIM29, TRIM3, TRIM31, TRIM32, TRIM33, TRIM34, TRIM35, TRIM36, TRIM37, TRIM38, TRIM39, TRIM4, TRIM40, TRIM41, TRIM42
TRIM43, TRIM44, TRIM45, TRIM46, TRIM47, TRIM48, TRIM49, TRIM49C, TRIM5, TRIM50, TRIM51, TRIM52, TRIM54, TRIM55, TRIM56, TRIM58, TRIM59, TRIM6, TRIM60, TRIM62, TRIM63, TRIM65, TRIM68, TRIM69, TRIM7, TRIM71, TRIM72, TRIM73, TRIM74, TRIM8, TRIM9, TRIML1, TRIML2, TRIO, TRIOBP, TRIP10, TRIP11, TRIP12, TRIP13, TRIP4, TRIP6, TRIR, TRIT1, TRMO, TRMT1, TRMT10A, TRMT10B, TRMT10C, TRMT11, TRMT112
TRMT12, TRMT13, TRMT1L, TRMT2A, TRMT2B, TRMT44, TRMT5, TRMT6, TRMT61A, TRMT61B, TRMT9B, TRMU, TRNAU1AP, TRNT1, TRO, TROAP, TRPC1, TRPC4, TRPC4AP, TRPC6, TRPM2, TRPM3, TRPM4, TRPM7, TRPS1, TRPT1, TRPV3, TRPV4, TRPV5, TRPV6, TRRAP, TRUB1, TRUB2, TSACC, TSC1, TSC2, TSC22D1, TSC22D2, TSC22D3, TSC22D4, TSEN15, TSEN2, TSEN34, TSEN54, TSFM, TSG101, TSGA10, TSGA10IP, TSGA13, TSHB
TSHZ1, TSHZ2, TSHZ3, TSKS, TSKU, TSLP, TSN, TSNARE1, TSNAX, TSNAXIP1, TSPAN1, TSPAN11, TSPAN12, TSPAN13, TSPAN14, TSPAN15, TSPAN17, TSPAN2, TSPAN3, TSPAN33, TSPAN4, TSPAN6, TSPAN9, TSPO, TSPO2, TSPOAP1, TSPY1, TSPY2, TSPYL1, TSPYL2, TSPYL4, TSPYL5, TSPYL6, TSR1, TSR2, TSR3, TSSC4, TSSK1B, TSSK2, TSSK3, TSSK4, TSSK6, TST, TSTD2, TTBK1, TTBK2, TTC1, TTC12, TTC13, TTC14
TTC16, TTC17, TTC19, TTC21A, TTC21B, TTC23, TTC23L, TTC27, TTC28, TTC29, TTC3, TTC31, TTC32, TTC33, TTC36, TTC38, TTC39A, TTC39B, TTC39C, TTC4, TTC5, TTC7A, TTC7B, TTC8, TTC9B, TTC9C, TTF1, TTF2, TTI1, TTI2, TTK, TTL, TTLL1, TTLL10, TTLL11, TTLL12, TTLL2, TTLL3, TTLL4, TTLL5, TTLL6, TTLL7, TTLL9, TTMP, TTN, TTPA, TTPAL, TTR, TTYH3, TUB
TUBA1A, TUBA1B, TUBA1C, TUBA3C, TUBA3D, TUBA3E, TUBA4A, TUBA4B, TUBA8, TUBAL3, TUBB, TUBB1, TUBB2A, TUBB2B, TUBB3, TUBB4A, TUBB4B, TUBB6, TUBB8, TUBD1, TUBE1, TUBG1, TUBG2, TUBGCP2, TUBGCP3, TUBGCP4, TUBGCP5, TUBGCP6, TUFM, TUFT1, TULP1, TULP2, TULP3, TULP4, TUSC1, TUSC2, TUSC3, TUT1, TUT4, TUT7, TVP23A, TWF1, TWF2, TWIST1, TWIST2, TWNK, TWSG1, TXK, TXLNA, TXLNB
TXLNG, TXN, TXN2, TXNDC11, TXNDC16, TXNDC17, TXNDC2, TXNDC9, TXNIP, TXNL1, TXNL4A, TXNL4B, TXNRD1, TXNRD2, TXNRD3, TYK2, TYMP, TYMS, TYR, TYRO3, TYRP1, TYSND1, TYW1, TYW1B, TYW3, TYW5, U2AF1, U2AF1L4, U2AF2, U2SURP, UACA, UAP1, UAP1L1, UBA1, UBA2, UBA3, UBA5, UBA52, UBA6, UBA7, UBAC1, UBAC2, UBALD1, UBAP1, UBAP2, UBAP2L, UBASH3A, UBASH3B, UBB, UBC
UBD, UBE2A, UBE2B, UBE2C, UBE2D1, UBE2D2, UBE2D3, UBE2D4, UBE2DNL, UBE2E1, UBE2E2, UBE2E3, UBE2F, UBE2G1, UBE2G2, UBE2H, UBE2I, UBE2J1, UBE2J2, UBE2K, UBE2L3, UBE2L6, UBE2M, UBE2N, UBE2NL, UBE2O, UBE2Q1, UBE2Q2, UBE2QL1, UBE2R2, UBE2S, UBE2T, UBE2U, UBE2V1, UBE2V2, UBE2W, UBE2Z, UBE3A, UBE3B, UBE3C, UBE3D, UBE4A, UBE4B, UBFD1, UBIAD1, UBL3, UBL4A, UBL4B, UBL5, UBL7
UBLCP1, UBN1, UBN2, UBOX5, UBP1, UBQLN1, UBQLN2, UBQLN4, UBQLNL, UBR1, UBR2, UBR3, UBR4, UBR5, UBR7, UBTD1, UBTD2, UBTF, UBXN1, UBXN10, UBXN11, UBXN2A, UBXN2B, UBXN4, UBXN6, UBXN7, UBXN8, UCHL1, UCHL3, UCHL5, UCK1, UCK2, UCKL1, UCN2, UCN3, UCP1, UCP2, UCP3, UEVLD, UFC1, UFD1, UFL1, UFM1, UFSP1, UFSP2, UGCG, UGDH, UGGT1, UGGT2, UGP2
UGT2A1, UGT2A2, UGT2A3, UGT2B10, UGT2B11, UGT2B15, UGT2B4, UGT2B7, UGT3A1, UGT3A2, UGT8, UHMK1, UHRF1, UHRF2, UIMC1, ULBP1, ULBP2, ULK1, ULK2, ULK3, ULK4, UMAD1, UMOD, UMPS, UNC119, UNC119B, UNC13A, UNC13B, UNC13D, UNC45A, UNC45B, UNC5A, UNC5C, UNC5CL, UNC79, UNC80, UNC93B1, UNG, UNK, UNKL, UPB1, UPF1, UPF2, UPF3A, UPF3B, UPK3A, UPK3B, UPK3BL1, UPP1, UPP2
UPRT, UQCC1, UQCC2, UQCC3, UQCC4, UQCC5, UQCC6, UQCR10, UQCR11, UQCRB, UQCRC1, UQCRC2, UQCRFS1, UQCRH, UQCRQ, URB1, URB2, URGCP, URI1, URM1, UROC1, UROD, USB1, USE1, USF1, USF2, USF3, USH1C, USH1G, USH2A, USHBP1, USO1, USP1, USP10, USP11, USP12, USP13, USP14, USP15, USP16, USP17L1, USP17L2, USP17L24, USP18, USP19, USP2, USP20, USP21, USP22, USP24
USP25, USP26, USP27X, USP28, USP29, USP3, USP30, USP31, USP32, USP33, USP34, USP35, USP36, USP37, USP38, USP39, USP4, USP40, USP42, USP43, USP44, USP45, USP46, USP47, USP48, USP49, USP5, USP50, USP51, USP53, USP54, USP6, USP6NL, USP7, USP8, USP9X, USP9Y, USPL1, UTF1, UTP11, UTP14A, UTP14C, UTP15, UTP18, UTP20, UTP23, UTP25, UTP3, UTP4, UTP6
UTRN, UTS2, UTY, UVRAG, UVSSA, UXS1, UXT, VAC14, VAMP2, VAMP3, VAMP4, VAMP5, VAMP7, VAMP8, VANGL2, VAPA, VAPB, VARS1, VARS2, VASH1, VASH2, VASN, VASP, VAT1, VAT1L, VAV1, VAV2, VAV3, VAX2, VBP1, VCAM1, VCAN, VCF1, VCF2, VCL, VCP, VCPIP1, VCPKMT, VCY1B, VDAC1, VDAC2, VDAC3, VDR, VEGFA, VENTX, VEPH1, VEZF1, VEZT, VGF, VGLL1
VGLL2, VGLL3, VGLL4, VHL, VHLL, VIL1, VILL, VIM, VIPAS39, VIRMA, VLDLR, VMA12, VMA21, VMA22, VMAC, VMP1, VNN2, VOPP1, VPS11, VPS13A, VPS13B, VPS13C, VPS13D, VPS16, VPS18, VPS25, VPS26A, VPS26B, VPS26C, VPS28, VPS29, VPS33A, VPS33B, VPS35, VPS35L, VPS36, VPS37A, VPS37B, VPS37C, VPS37D, VPS39, VPS41, VPS45, VPS4A, VPS4B, VPS50, VPS51, VPS52, VPS53, VPS54
VPS72, VPS8, VPS9D1, VRK1, VRK2, VRK3, VRTN, VSIG1, VSIG10, VSIG10L, VSIG2, VSIG8, VSIR, VSNL1, VSTM1, VSTM2A, VSTM2L, VSTM4, VSX1, VSX2, VTA1, VTI1A, VTI1B, VTN, VWA1, VWA2, VWA3B, VWA5A, VWA5B2, VWA7, VWA8, VWCE, VWDE, VWF, VXN, WAC, WAPL, WARS1, WARS2, WAS, WASF1, WASF2, WASF3, WASH2P, WASH3P, WASH6P, WASHC1, WASHC2A, WASHC2C, WASHC3
WASHC4, WASHC5, WASL, WBP1, WBP11, WBP1L, WBP2, WBP2NL, WBP4, WDCP, WDFY1, WDFY2, WDFY3, WDFY4, WDHD1, WDPCP, WDR1, WDR11, WDR12, WDR13, WDR17, WDR18, WDR19, WDR20, WDR24, WDR25, WDR26, WDR27, WDR3, WDR31, WDR33, WDR35, WDR36, WDR37, WDR4, WDR41, WDR43, WDR44, WDR45, WDR45B, WDR46, WDR47, WDR48, WDR5, WDR53, WDR54, WDR55, WDR59, WDR5B, WDR6
WDR62, WDR7, WDR70, WDR73, WDR74, WDR75, WDR76, WDR77, WDR81, WDR82, WDR83, WDR86, WDR87, WDR88, WDR89, WDR90, WDR91, WDR97, WDSUB1, WDTC1, WEE1, WFDC2, WHAMM, WHAMMP3, WHR1, WHRN, WIPF1, WIPF2, WIPF3, WIPI1, WIPI2, WIZ, WNK1, WNK2, WNK3, WNK4, WNT1, WNT11, WNT16, WNT2, WNT2B, WNT4, WNT5B, WRAP53, WRAP73, WRN, WRNIP1, WSB1, WSB2, WT1
WT1-AS, WTAP, WTIP, WWC1, WWC2, WWC3, WWOX, WWP1, WWP2, WWTR1, XAB2, XAF1, XAGE1B, XAGE2, XAGE3, XBP1, XDH, XIAP, XIRP1, XIRP2, XK, XKR4, XKR6, XKR8, XPA, XPC, XPNPEP1, XPNPEP3, XPO1, XPO4, XPO5, XPO6, XPO7, XPOT, XPR1, XRCC1, XRCC2, XRCC3, XRCC4, XRCC5, XRCC6, XRN1, XRN2, XRRA1, XXYLT1, XYLB, XYLT2, YAE1, YAF2, YAP1
YARS1, YARS2, YBEY, YBX1, YBX2, YBX3, YDJC, YEATS2, YEATS4, YES1, YIF1A, YIF1B, YIPF1, YIPF2, YIPF3, YIPF4, YIPF5, YIPF6, YJEFN3, YJU2, YJU2B, YKT6, YLPM1, YME1L1, YOD1, YPEL1, YPEL2, YPEL3, YPEL5, YRDC, YTHDC1, YTHDC2, YTHDF1, YTHDF2, YTHDF3, YWHAB, YWHAE, YWHAG, YWHAH, YWHAQ, YWHAZ, YY1, YY1AP1, YY2, ZAP70, ZAR1, ZBBX, ZBED1, ZBED10P, ZBED2
ZBED3, ZBED4, ZBED5, ZBED6, ZBP1, ZBTB1, ZBTB10, ZBTB11, ZBTB12, ZBTB14, ZBTB16, ZBTB17, ZBTB18, ZBTB2, ZBTB20, ZBTB21, ZBTB22, ZBTB24, ZBTB25, ZBTB26, ZBTB3, ZBTB32, ZBTB33, ZBTB34, ZBTB37, ZBTB38, ZBTB39, ZBTB4, ZBTB40, ZBTB41, ZBTB42, ZBTB43, ZBTB44, ZBTB45, ZBTB46, ZBTB47, ZBTB48, ZBTB49, ZBTB5, ZBTB6, ZBTB7A, ZBTB7B, ZBTB7C, ZBTB8A, ZBTB8B, ZBTB8OS, ZBTB9, ZC2HC1A, ZC2HC1B, ZC2HC1C
ZC3H10, ZC3H11A, ZC3H12A, ZC3H12C, ZC3H12D, ZC3H13, ZC3H14, ZC3H15, ZC3H18, ZC3H3, ZC3H4, ZC3H7A, ZC3H7B, ZC3H8, ZC3HAV1, ZC3HAV1L, ZC3HC1, ZC4H2, ZCCHC10, ZCCHC12, ZCCHC13, ZCCHC14, ZCCHC17, ZCCHC18, ZCCHC24, ZCCHC3, ZCCHC7, ZCCHC8, ZCCHC9, ZCRB1, ZCWPW1, ZCWPW2, ZDBF2, ZDHHC1, ZDHHC11, ZDHHC12, ZDHHC13, ZDHHC14, ZDHHC15, ZDHHC16, ZDHHC17, ZDHHC18, ZDHHC21, ZDHHC23, ZDHHC24, ZDHHC4, ZDHHC5, ZDHHC8, ZDHHC9, ZEB1
ZEB2, ZER1, ZFAND1, ZFAND2A, ZFAND2B, ZFAND3, ZFAND4, ZFAND5, ZFAND6, ZFAT, ZFC3H1, ZFHX2, ZFHX3, ZFHX4, ZFP1, ZFP14, ZFP2, ZFP28, ZFP30, ZFP36, ZFP36L1, ZFP36L2, ZFP37, ZFP41, ZFP42, ZFP57, ZFP62, ZFP64, ZFP69B, ZFP82, ZFP90, ZFP91, ZFPM1, ZFPM2, ZFR, ZFR2, ZFTRAF1, ZFX, ZFY, ZFYVE1, ZFYVE16, ZFYVE19, ZFYVE21, ZFYVE26, ZFYVE27, ZFYVE28, ZFYVE9, ZG16B, ZGLP1, ZGPAT
ZGRF1, ZHX1, ZHX2, ZHX3, ZIC1, ZIC2, ZIC3, ZIC4, ZIC5, ZIK1, ZIM2, ZKSCAN1, ZKSCAN2, ZKSCAN3, ZKSCAN4, ZKSCAN5, ZKSCAN7, ZKSCAN8, ZMAT1, ZMAT2, ZMAT3, ZMAT4, ZMAT5, ZMIZ1, ZMIZ2, ZMPSTE24, ZMYM1, ZMYM2, ZMYM3, ZMYM4, ZMYM5, ZMYM6, ZMYND10, ZMYND11, ZMYND12, ZMYND19, ZMYND8, ZNF10, ZNF100, ZNF101, ZNF106, ZNF107, ZNF112, ZNF114, ZNF117, ZNF12, ZNF121, ZNF124, ZNF131, ZNF133
ZNF134, ZNF135, ZNF136, ZNF138, ZNF140, ZNF142, ZNF143, ZNF146, ZNF148, ZNF155, ZNF157, ZNF16, ZNF160, ZNF165, ZNF169, ZNF17, ZNF174, ZNF175, ZNF177, ZNF18, ZNF180, ZNF181, ZNF182, ZNF184, ZNF185, ZNF189, ZNF19, ZNF195, ZNF197, ZNF2, ZNF20, ZNF200, ZNF202, ZNF205, ZNF207, ZNF208, ZNF211, ZNF212, ZNF213, ZNF214, ZNF215, ZNF217, ZNF219, ZNF22, ZNF221, ZNF223, ZNF224, ZNF225, ZNF226, ZNF227
ZNF229, ZNF23, ZNF230, ZNF232, ZNF233, ZNF234, ZNF235, ZNF236, ZNF239, ZNF24, ZNF248, ZNF25, ZNF250, ZNF251, ZNF253, ZNF254, ZNF256, ZNF257, ZNF26, ZNF260, ZNF263, ZNF264, ZNF266, ZNF267, ZNF268, ZNF273, ZNF274, ZNF275, ZNF276, ZNF277, ZNF28, ZNF280A, ZNF280B, ZNF280C, ZNF280D, ZNF281, ZNF282, ZNF283, ZNF284, ZNF286A, ZNF287, ZNF292, ZNF296, ZNF3, ZNF30, ZNF300, ZNF302, ZNF304, ZNF311, ZNF317
ZNF318, ZNF319, ZNF32, ZNF320, ZNF321P, ZNF322, ZNF324, ZNF324B, ZNF326, ZNF329, ZNF330, ZNF331, ZNF333, ZNF334, ZNF335, ZNF337, ZNF33A, ZNF33B, ZNF34, ZNF341, ZNF343, ZNF345, ZNF346, ZNF35, ZNF350, ZNF354A, ZNF354B, ZNF354C, ZNF358, ZNF362, ZNF365, ZNF366, ZNF382, ZNF383, ZNF384, ZNF385A, ZNF385B, ZNF385C, ZNF391, ZNF394, ZNF395, ZNF396, ZNF397, ZNF398, ZNF404, ZNF407, ZNF408, ZNF41, ZNF410, ZNF414
ZNF415, ZNF416, ZNF417, ZNF418, ZNF419, ZNF420, ZNF423, ZNF425, ZNF426, ZNF428, ZNF430, ZNF431, ZNF432, ZNF433, ZNF436, ZNF438, ZNF439, ZNF44, ZNF440, ZNF441, ZNF443, ZNF444, ZNF445, ZNF446, ZNF449, ZNF45, ZNF451, ZNF454, ZNF460, ZNF461, ZNF462, ZNF467, ZNF468, ZNF469, ZNF471, ZNF473, ZNF474, ZNF479, ZNF48, ZNF480, ZNF483, ZNF484, ZNF485, ZNF486, ZNF488, ZNF490, ZNF491, ZNF496, ZNF497, ZNF500
ZNF501, ZNF502, ZNF503, ZNF506, ZNF507, ZNF510, ZNF511, ZNF512, ZNF512B, ZNF513, ZNF514, ZNF516, ZNF517, ZNF518A, ZNF518B, ZNF519, ZNF521, ZNF524, ZNF526, ZNF528, ZNF529, ZNF530, ZNF532, ZNF534, ZNF536, ZNF541, ZNF543, ZNF544, ZNF546, ZNF547, ZNF549, ZNF550, ZNF552, ZNF554, ZNF555, ZNF556, ZNF557, ZNF558, ZNF559, ZNF561, ZNF562, ZNF563, ZNF564, ZNF566, ZNF567, ZNF568, ZNF569, ZNF57, ZNF571, ZNF572
ZNF573, ZNF574, ZNF575, ZNF576, ZNF577, ZNF578, ZNF579, ZNF580, ZNF581, ZNF582, ZNF585A, ZNF585B, ZNF586, ZNF587, ZNF589, ZNF592, ZNF593, ZNF594, ZNF595, ZNF596, ZNF597, ZNF598, ZNF599, ZNF600, ZNF605, ZNF606, ZNF607, ZNF608, ZNF609, ZNF610, ZNF613, ZNF614, ZNF616, ZNF618, ZNF619, ZNF620, ZNF621, ZNF622, ZNF623, ZNF624, ZNF625, ZNF626, ZNF627, ZNF628, ZNF629, ZNF638, ZNF639, ZNF641, ZNF644, ZNF646
ZNF648, ZNF649, ZNF652, ZNF653, ZNF655, ZNF658, ZNF658B, ZNF660, ZNF662, ZNF664, ZNF667, ZNF668, ZNF669, ZNF670, ZNF671, ZNF672, ZNF675, ZNF676, ZNF677, ZNF678, ZNF679, ZNF683, ZNF684, ZNF687, ZNF688, ZNF689, ZNF69, ZNF691, ZNF692, ZNF695, ZNF696, ZNF697, ZNF699, ZNF7, ZNF70, ZNF701, ZNF703, ZNF704, ZNF706, ZNF707, ZNF708, ZNF71, ZNF710, ZNF711, ZNF713, ZNF714, ZNF717, ZNF721, ZNF74, ZNF740
ZNF746, ZNF747, ZNF750, ZNF75A, ZNF76, ZNF761, ZNF763, ZNF764, ZNF765, ZNF766, ZNF768, ZNF77, ZNF770, ZNF771, ZNF772, ZNF773, ZNF774, ZNF775, ZNF776, ZNF777, ZNF778, ZNF780A, ZNF780B, ZNF783, ZNF784, ZNF785, ZNF786, ZNF787, ZNF789, ZNF79, ZNF790, ZNF791, ZNF792, ZNF793, ZNF8, ZNF80, ZNF800, ZNF804A, ZNF804B, ZNF805, ZNF808, ZNF813, ZNF816, ZNF821, ZNF823, ZNF827, ZNF829, ZNF83, ZNF830, ZNF833P
ZNF835, ZNF836, ZNF837, ZNF839, ZNF84, ZNF843, ZNF844, ZNF845, ZNF846, ZNF85, ZNF850, ZNF852, ZNF860, ZNF862, ZNF865, ZNF875, ZNF91, ZNF92, ZNF93, ZNFX1, ZNG1A, ZNG1B, ZNG1C, ZNG1E, ZNG1F, ZNHIT1, ZNHIT2, ZNHIT3, ZNHIT6, ZNRD2, ZNRF1, ZNRF2, ZNRF4, ZPLD1, ZPR1, ZRANB1, ZRANB2, ZRANB3, ZRSR2, ZRSR2P1, ZSCAN1, ZSCAN12, ZSCAN16, ZSCAN18, ZSCAN2, ZSCAN20, ZSCAN21, ZSCAN22, ZSCAN23, ZSCAN25
ZSCAN26, ZSCAN29, ZSCAN30, ZSCAN31, ZSCAN32, ZSCAN4, ZSCAN5A, ZSCAN9, ZSWIM1, ZSWIM2, ZSWIM3, ZSWIM4, ZSWIM5, ZSWIM6, ZSWIM7, ZSWIM8, ZSWIM9, ZUP1, ZW10, ZWILCH, ZWINT, ZXDA, ZXDB, ZXDC, ZYG11A, ZYG11B, ZYX, ZZEF1, ZZZ3